Fxr2: innate immunity interactions
Curated in InnateDB. Organism: Mus musculus.

Eed physically associates with Fxr2 (physical association). coimmunoprecipitation, stem cell, embryo, PMID 24457600